# FMN + Oxygen <=> 8-Demethyl-8-formylriboflavin 5'-phosphate + H2O
KEGG reaction R11961

[Equation]
FMN + Oxygen <=> 8-Demethyl-8-formylriboflavin 5'-phosphate + H2O

[Compounds]
H2O (C00001, H2O)
Oxygen (C00007, O2)
FMN (C00061, C17H21N4O9P)
8-Demethyl-8-formylriboflavin 5'-phosphate (C21803, C17H19N4O10P)

[Substrate-product pairs]
FMN / 8-Demethyl-8-formylriboflavin 5'-phosphate (RC00769)

[Pathways]
Biosynthesis of various antibiotics (map00998)
Metabolic pathways (map01100)
Biosynthesis of secondary metabolites (map01110)

[Modules]
Roseoflavin biosynthesis, FMN => roseoflavin (M00890)

[Enzymes]
8-demethyl-8-aminoriboflavin-5'-phosphate synthase (EC 2.6.1.114)

[Orthologs]
8-demethyl-8-aminoriboflavin-5'-phosphate synthase (rosB, K22598)

[Comment]
a part of three-step reaction (see R11960, R11961+R11962+R11963)
